Alcuronium
Homo sapiens, Comparative Toxicogenomics Database, MeSH D000443

Alcuronium binds to protein:
- CHRM4 (PMID 16709648)

Interactions in context:
- WIN 62577 inhibits the reaction [Alcuronium binds to CHRM4 protein] (PMID 16709648)
- Alcuronium inhibits the reaction [epibatidine binds to [CHRNA4 protein binds to CHRNB2 protein]] (PMID 14645658)
- Alcuronium results in decreased activity of [CHRNA4 protein binds to CHRNB2 protein] (PMID 14645658)

Effects on cell and tissue processes:
- [Alcuronium co-treated with Flunitrazepam co-treated with Thiopental] results in increased histamine secretion mediated by immunoglobulin, in Plasma (PMID 1377455)
- Nalbuphine promotes the reaction [[Alcuronium co-treated with Flunitrazepam co-treated with Thiopental] results in increased histamine secretion mediated by immunoglobulin], in Plasma (PMID 1377455)
